Pathway figure: Effects and mechanism of environmental enrichment on MK-801 induced cognitive impairment in rodents with schizophrenia
Paper: The effects and mechanism of environmental enrichment on MK-801 induced cognitive impairment in rodents with schizophrenia. Jinwei Xu, et al. Front Cell Neurosci. 2022;16:1024649. PMC9556631, F1

Caption: Neural activity in MK-801 and MK-801+EE treated group. EE can promote the expression of BDNF and improve the signaling function of BDNF-TrkB. EE can rescue the blocking effect of MK-801 on NMDAR in interneurons, promote the expression of NMDAR subunits, PSD-95, and GAD 67, and promote GABA neurotransmitter synthesis. EE has a neurorepair effect, which can increase the number of PV+ and SST+ GABAergic neurons and increase the output of inhibitory signals. EE can rescues the regulation of glutamate by astrocytes, increase the number of GFAP positive cells and decrease the number of S100B positive cells. EE can activate Wnt/β signaling pathway in oligodendrocytes and promote myelin synthesis.
